# estrogen-related receptor beta
KEGG ortholog K08553
Symbol: NR3B2, ESRRB

## Pathways
* Signaling pathways regulating pluripotency of stem cells (map04550)

## Diseases
* Deafness, autosomal recessive (H00605)

## Functional classification
* KEGG Orthology (KO) > Brite Hierarchies > Protein families: genetic information processing > Transcription factors
* KEGG Orthology (KO) > Brite Hierarchies > Protein families: genetic information processing > Mitochondrial biogenesis
* KEGG Orthology (KO) > Brite Hierarchies > Protein families: signaling and cellular processes > Nuclear receptors
* Transcription factors > Eukaryotic type > Zinc finger > Cys4 estrogen receptor-like
* Mitochondrial biogenesis > Mitochondrial quality control factors > Regulator of mitochondrial biogenesis > Other regulator of mitochondrial biogenesis
* Nuclear receptors > 3. Estrogen like > 3B. Estrogen-related receptor

## Genes in model organisms
* Homo sapiens (human): ESRRB
* Mus musculus (house mouse): Esrrb
* Rattus norvegicus (rat): Esrrb
* Danio rerio (zebrafish): esrrb

## References
* Zhou W et al. Identification and characterization of two novel splicing isoforms of human estrogen-related receptor beta. J Clin Endocrinol Metab 91:569-79 (2006) doi:10.1210/jc.2004-1957
